MNXR129430: reaction in the MetaNetX namespace

Reaction: 2 Peptide = Immunoglobulin G4 + H2O
Not balanced or not checked.
Compounds:
- Peptide (MNXM1104003; sabiorkM:2562), C4H6N2O3*2, charge 0, SMILES [*]C(N)C(=O)NC([*])C(=O)O
- Immunoglobulin G4 (MNXM167987; sabiorkM:24956)
- H2O (WATER; mnx:WATER), H2O, charge 0, SMILES [H]O[H]

The same reaction in each source database:
- SABIO-RK 10088: H2O + Immunoglobulin G4 = 2 Peptide
